EC 4.2.1.135: UDP-N-acetylglucosamine 4,6-dehydratase (configuration-retaining)

Reaction catalysed:
- UDP-N-acetyl-alpha-D-glucosamine = UDP-2-acetamido-2,6-dideoxy-alpha-D-xylo-hex-4-ulose + H2O
Comments:
- This is the first enzyme in the biosynthetic pathway of N,N'-diacetylbacillosamine, the first carbohydrate in the glycoprotein N-linked heptasaccharide in Campylobacter jejuni.
- This enzyme belongs to the short-chain dehydrogenase/reductase family of enzymes.
Class: Lyases (EC 4.-.-.-) > Carbon-oxygen lyases (EC 4.2.-.-) > Hydro-lyases (EC 4.2.1.-)
Rhea reactions: UDP-N-acetyl-alpha-D-glucosamine = UDP-2-acetamido-2,6-dideoxy-alpha-D-xylo-hex-4-ulose + H2O (RHEA:30823)
Cofactors recorded on its proteins: NADP(+) (1)
Pathways recorded on its proteins:
- Protein modification; protein glycosylation (1)

Swiss-Prot proteins (1 in 1 organisms):
- Campylobacter jejuni subsp. jejuni serotype O:2 (strain ATCC 700819 / NCTC 11168): pglF (Q0P9D4)
